RHEA:48860: 18-HEPE + O2 = (5S)-hydroperoxy-18-hydroxy-(7E,9E,11Z,14Z,16E)-eicosapentaenoate

Left side:
- 18-HEPE [18-HEPE(1−)]: CHEBI:90825; formula C20H29O3, charge -1; SMILES CCC(O)/C=C/C=C\C/C=C\C/C=C\C/C=C\CCCC(=O)[O-]
- O2 [dioxygen]: CHEBI:15379; formula O2, charge 0; SMILES O=O
Right side:
- (5S)-hydroperoxy-18-hydroxy-(7E,9E,11Z,14Z,16E)-eicosapentaenoate [(5S)-hydroperoxy-18-hydroxy-EPE(1−)]: CHEBI:90826; formula C20H29O5, charge -1; SMILES CCC(O)/C=C/C=C\C/C=C\C/C=C\C=C\[C@H](CCCC(=O)[O-])OO
Reaction SMILES (left to right): CCC(O)/C=C/C=C\C/C=C\C/C=C\C/C=C\CCCC(=O)[O-].O=O>>CCC(O)/C=C/C=C\C/C=C\C/C=C\C=C\[C@H](CCCC(=O)[O-])OO
Status: approved, chemically balanced.

Enzymes curated in Swiss-Prot (4 proteins, 4 organisms):
- Homo sapiens (Human): ALOX5, Polyunsaturated fatty acid 5-lipoxygenase (P09917; physiological direction left-to-right; experimental; PMID:17114001)
- Mesocricetus auratus (Golden hamster): ALOX5, Polyunsaturated fatty acid 5-lipoxygenase (P51399; physiological direction left-to-right; by similarity)
- Mus musculus (Mouse): Alox5, Polyunsaturated fatty acid 5-lipoxygenase (P48999; physiological direction left-to-right; by similarity)
- Rattus norvegicus (Rat): Alox5, Polyunsaturated fatty acid 5-lipoxygenase (P12527; physiological direction left-to-right; by similarity)

Literature: PMID:17114001
